# putative acetyltransferase
KEGG ortholog K03830
Symbol: yafP
EC: 2.3.1.-

Functional classification
  KEGG Orthology (KO) > Not Included in Pathway or Brite > Unclassified: metabolism > Enzymes with EC numbers

Genes in model organisms
  Escherichia coli K-12 MG1655: yafP
  Synechocystis sp. PCC 6803: sll1671

Cross-references
  COG: COG0454
